EIF5A (eukaryotic translation initiation factor 5A)
Signalling relations curated in SPIKE. Organism: Homo sapiens.

- Interacts with: RPL5 (IP) [PMID 16189514]; XRN2 (IP) [PMID 16189514]; DHPS (IP) [PMID 16189514]